Proposed mechanism based on the obtained results
Revisiting the Role of Interleukin-1 Pathway in Osteoarthritis: Interleukin-1α and -1β, and NLRP3 Inflammasome Are Not Involved in the Pathological Features of the Murine Menisectomy Model of Osteoarthritis. Sonia Nasi, et al. Front Pharmacol. 2017;8:282. PMC5468399, F5

Proposed mechanism based on the obtained results. BCP crystals found in 100% of OA patients at the moment of joint replacement (Ea et al., ), can activate NLRP3 inflammasome in macrophages leading to IL-1β secretion (Pazar et al., ), but this process does not occur in chondrocytes and synovial fibroblasts (Kolly et al., ; Jin et al., ). In addition BCP crystals induce IL-6 in macrophages, fibroblasts and chondrocytes. In these latter cells, BCP crystals induce IL-6, which in turn induce mineralization, thus creating a vicious circle and a chronification of the disease. Strategies interrupting this vicious circle could ameliorate this degenerative disease.

Automatic matches of the figure's words to Homo sapiens gene names (unchecked): OPN1SW, IL18, IL6
